Equation: L-pipecolate + A = L-1-piperideine-6-carboxylate + AH2 + H(+)
Left side:
- L-pipecolate [L-pipecolic acid zwitterion]: CHEBI:61185; formula C6H11NO2, charge 0; SMILES O=C([O-])[C@@H]1CCCC[NH2+]1
- A [hydrogen acceptor]: CHEBI:13193; formula R, charge 0; SMILES *
Right side:
- L-1-piperideine-6-carboxylate [(S)-1-piperideine-6-carboxylate]: CHEBI:58769; formula C6H8NO2, charge -1; SMILES O=C([O-])[C@@H]1CCCC=N1
- AH2 [hydrogen donor]: CHEBI:17499; formula H2R, charge 0; SMILES [H]*[H]
- H(+) [hydron]: CHEBI:15378; formula H, charge 1; SMILES [H+]
Reaction SMILES (left to right): [H][C@@]1(C(=O)[O-])CCCC[NH2+]1.*>>[H][C@@]1(C(=O)[O-])CCCC=N1.[H]*[H].[H+]
Status: approved, chemically balanced.

Literature: PMID:6051341

Enzyme classification: EC 1.5.99.3, L-pipecolate dehydrogenase
Gene Ontology function: GO:0050030 L-pipecolate dehydrogenase activity
Cross-references: MetaCyc L-PIPECOLATE-DEHYDROGENASE-RXN; KEGG R02206
Rhea entry RHEA:19777.
